MNXR166809: ethanolaminephosphotransferase

Reaction: CMP + a 1,2-diacyl-sn-glycero-3-phosphoethanolamine + H(+) = CDP-ethanolamine + a 1,2-diacyl-sn-glycerol
Mass and charge balanced.
EC numbers: 2.7.8.1 (ethanolaminephosphotransferase)

The same reaction in each source database:
- Rhea 32943: CDP-ethanolamine + a 1,2-diacyl-sn-glycerol = a 1,2-diacyl-sn-glycero-3-phosphoethanolamine + CMP + H(+)
